Organism: Homo sapiens

Receptors in cell-cell communication lists:
- MC4R (Melanocortin receptor 4): listed by Baccin 2019 (via LIANA), CellPhoneDB (via LIANA), CellPhoneDB v5, CellTalkDB, Cellinker (via LIANA), ConnectomeDB2025, EMBRACE (via LIANA), Guide to Pharmacology (via LIANA), HPMR (via LIANA), LIANA consensus, LRdb, NicheNet v1, NicheNet v2, OmniPath ligrecextra, Pavlicev 2017, Qiao 2014, Ramilowski 2015, connectomeDB2020, iTALK; Signaling by Agouti-related protein; ligand-receptor; inhibitory; secreted ligand; literature supported; inhibition; PMID 9311920, 9299416, 10318826, 11747427, 12815165, 9893984, 20371771
- MC5R (Melanocortin receptor 5): listed by Baccin 2019 (via LIANA), CellPhoneDB (via LIANA), CellPhoneDB v5, CellTalkDB, Cellinker (via LIANA), ConnectomeDB2025, EMBRACE (via LIANA), Guide to Pharmacology (via LIANA), LIANA consensus, LRdb, NicheNet v1, NicheNet v2, OmniPath ligrecextra, Pavlicev 2017, Ramilowski 2015, connectomeDB2020, iTALK; Signaling by Agouti-related protein; ligand-receptor; inhibitory; secreted ligand; literature supported; inhibition; PMID 9892020, 20371771
- MC3R (Melanocortin receptor 3): listed by Baccin 2019 (via LIANA), CellPhoneDB (via LIANA), CellPhoneDB v5, CellTalkDB, Cellinker (via LIANA), ConnectomeDB2025, Guide to Pharmacology (via LIANA), LIANA consensus, LRdb, NicheNet v1, NicheNet v2, OmniPath ligrecextra, Pavlicev 2017, Ramilowski 2015, connectomeDB2020, iTALK; Signaling by Agouti-related protein; ligand-receptor; inhibitory; secreted ligand; literature supported; inhibition; PMID 9311920, 9819197, 9893984, 11747427, 20371771, 10318826
- SDC3 (Syndecan-3): listed by Baccin 2019 (via LIANA), CellTalkDB, Cellinker (via LIANA), ConnectomeDB2025, EMBRACE (via LIANA), LIANA consensus, LRdb, NicheNet v1, NicheNet v2, OmniPath ligrecextra, Ramilowski 2015, connectomeDB2020, iTALK; secreted ligand; inferred from the human pair; literature supported; predicted; PMID 11461706
- MC1R (Melanocyte-stimulating hormone receptor): listed by Cellinker (via LIANA), ConnectomeDB2025, LIANA consensus, Pavlicev 2017; inferred from the human pair; PMID 9450927
- MC2R (Adrenocorticotropic hormone receptor): listed by CellPhoneDB v5, OmniPath ligrecextra, Pavlicev 2017; Signaling by Agouti-related protein; ligand-receptor; inhibitory; inhibition; PMID 20371771
- SDC1 (Syndecan-1): listed by Cellinker (via LIANA), ConnectomeDB2025, LIANA consensus; inferred from the human pair; PMID 11461706
- ATRN (Attractin): listed by Kirouac 2010 (via LIANA), OmniPath ligrecextra
- POMC (Pro-opiomelanocortin): listed by OmniPath ligrecextra; inhibition

Ligand: AGRP
Protein name: Agouti-related protein